Organism: Desulfohalobium retbaense DSM 5692
Source: RegPrecise 3
Regulator type: Transcription factor
Size: 4 genes in 1 operons
Method: comparative genomics reconstruction; positions are relative to the first gene's start codon

Regulated operons:
Operon Dret_1172-Dret_1171-Dret_1170-Dret_1169
  Site: AATCTAATTTTTCGAGAGA at -265 (score 4.1)
  Dret_1172: Flp/Fap pilin component
  Dret_1171: Flp/Fap pilin component
  Dret_1170: peptidase A24A prepilin type IV
  Dret_1169: transposase IS4 family protein

Regulon: DVU2114 regulon
Regulator family: Fis
Regulog: DVU2114 - Desulfovibrionales
